Reaction class: O1c-O2c:*-P1b:P1b-P1b (part 3 of 3)
KEGG reaction class RC00002 (atom-type changes at the reaction centre, the different atoms and the matched atoms)

## Orthologs
* glucokinase [EC:2.7.1.2] (K00845)
* ketohexokinase [EC:2.7.1.3] (K00846)
* fructokinase [EC:2.7.1.4] (K00847)
* rhamnulokinase [EC:2.7.1.5] (K00848)
* galactokinase [EC:2.7.1.6] (K00849)
* 6-phosphofructokinase 1 [EC:2.7.1.11] (K00850)
* gluconokinase [EC:2.7.1.12] (K00851)
* ribokinase [EC:2.7.1.15] (K00852)
* L-ribulokinase [EC:2.7.1.16] (K00853)
* xylulokinase [EC:2.7.1.17] (K00854)
* phosphoribulokinase [EC:2.7.1.19] (K00855)
* adenosine kinase [EC:2.7.1.20] (K00856)
* thymidine kinase [EC:2.7.1.21] (K00857)
* NAD+ kinase [EC:2.7.1.23] (K00858)
* dephospho-CoA kinase [EC:2.7.1.24] (K00859)
* adenylylsulfate kinase [EC:2.7.1.25] (K00860)
* riboflavin kinase [EC:2.7.1.26] (K00861)
* triose/dihydroxyacetone kinase / FAD-AMP lyase (cyclizing) [EC:2.7.1.28 2.7.1.29 4.6.1.15] (K00863)
* glycerol kinase [EC:2.7.1.30] (K00864)
* glycerate 2-kinase [EC:2.7.1.165] (K00865)
* choline kinase [EC:2.7.1.32] (K00866)
* type I pantothenate kinase [EC:2.7.1.33] (K00867)
* pyridoxine kinase [EC:2.7.1.35] (K00868)
* mevalonate kinase [EC:2.7.1.36] (K00869)
* homoserine kinase [EC:2.7.1.39] (K00872)
* pyruvate kinase [EC:2.7.1.40] (K00873)
* 2-dehydro-3-deoxygluconokinase [EC:2.7.1.45] (K00874)
* D-ribulokinase [EC:2.7.1.47] (K00875)
* uridine kinase [EC:2.7.1.48] (K00876)
* hydroxymethylpyrimidine/phosphomethylpyrimidine kinase / thiaminase [EC:2.7.1.49 2.7.4.7 3.5.99.2] (K00877)
* hydroxyethylthiazole kinase [EC:2.7.1.50] (K00878)
* L-fuculokinase [EC:2.7.1.51] (K00879)
* L-xylulokinase [EC:2.7.1.53] (K00880)
* allose kinase [EC:2.7.1.55] (K00881)
* 1-phosphofructokinase [EC:2.7.1.56] (K00882)
* 2-dehydro-3-deoxygalactonokinase [EC:2.7.1.58] (K00883)
* N-acetylglucosamine kinase [EC:2.7.1.59] (K00884)
* N-acylmannosamine kinase [EC:2.7.1.60] (K00885)
* undecaprenol kinase [EC:2.7.1.66] (K00887)
* phosphatidylinositol 4-kinase A [EC:2.7.1.67] (K00888)
* 1-phosphatidylinositol-4-phosphate 5-kinase [EC:2.7.1.68] (K00889)
* shikimate kinase [EC:2.7.1.71] (K00891)
* inosine kinase [EC:2.7.1.73] (K00892)
* deoxycitidine/deoxyadenosine/deoxyguanosine kinase [EC:2.7.1.74 2.7.1.76 2.7.1.113] (K00893)
* ethanolamine kinase [EC:2.7.1.82] (K00894)
* 5-methylthioribose kinase [EC:2.7.1.100] (K00899)
* 6-phosphofructo-2-kinase [EC:2.7.1.105] (K00900)
* diacylglycerol kinase (ATP) [EC:2.7.1.107] (K00901)
* dolichol kinase [EC:2.7.1.108] (K00902)
* deoxyguanosine kinase [EC:2.7.1.113] (K00904)
* 1D-myo-inositol-triphosphate 3-kinase [EC:2.7.1.127] (K00911)
* tetraacyldisaccharide 4'-kinase [EC:2.7.1.130] (K00912)
* inositol-1,3,4-trisphosphate 5/6-kinase / inositol-tetrakisphosphate 1-kinase [EC:2.7.1.159 2.7.1.134] (K00913)
* phosphatidylinositol 3-kinase [EC:2.7.1.137] (K00914)
* inositol-polyphosphate multikinase [EC:2.7.1.140 2.7.1.151] (K00915)
* tagatose 6-phosphate kinase [EC:2.7.1.144] (K00917)
* ADP-dependent phosphofructokinase/glucokinase [EC:2.7.1.146 2.7.1.147] (K00918)
* 4-diphosphocytidyl-2-C-methyl-D-erythritol kinase [EC:2.7.1.148] (K00919)
* 1-phosphatidylinositol-5-phosphate 4-kinase [EC:2.7.1.149] (K00920)
* 1-phosphatidylinositol-3-phosphate 5-kinase [EC:2.7.1.150] (K00921)
* phosphatidylinositol-4,5-bisphosphate 3-kinase catalytic subunit alpha/beta/delta [EC:2.7.1.153] (K00922)
* phosphatidylinositol-4-phosphate 3-kinase [EC:2.7.1.154] (K00923)
* acetate kinase [EC:2.7.2.1] (K00925)
* carbamate kinase [EC:2.7.2.2] (K00926)
* phosphoglycerate kinase [EC:2.7.2.3] (K00927)
* aspartate kinase [EC:2.7.2.4] (K00928)
* butyrate kinase [EC:2.7.2.7] (K00929)
* acetylglutamate kinase [EC:2.7.2.8] (K00930)
* glutamate 5-kinase [EC:2.7.2.11] (K00931)
* propionate kinase [EC:2.7.2.15] (K00932)
* creatine kinase [EC:2.7.3.2] (K00933)
* arginine kinase [EC:2.7.3.3] (K00934)
* phosphomevalonate kinase [EC:2.7.4.2] (K00938)
* adenylate kinase [EC:2.7.4.3] (K00939)
* nucleoside-diphosphate kinase [EC:2.7.4.6] (K00940)
* hydroxymethylpyrimidine/phosphomethylpyrimidine kinase [EC:2.7.1.49 2.7.4.7] (K00941)
* guanylate kinase [EC:2.7.4.8] (K00942)
* dTMP kinase [EC:2.7.4.9] (K00943)
* nucleoside-triphosphate--adenylate kinase [EC:2.7.4.10] (K00944)
* CMP/dCMP kinase [EC:2.7.4.25] (K00945)
* thiamine-monophosphate kinase [EC:2.7.4.16] (K00946)
* ribose-phosphate pyrophosphokinase [EC:2.7.6.1] (K00948)
* thiamine pyrophosphokinase [EC:2.7.6.2] (K00949)
* 2-amino-4-hydroxy-6-hydroxymethyldihydropteridine diphosphokinase [EC:2.7.6.3] (K00950)
* GTP pyrophosphokinase [EC:2.7.6.5] (K00951)
* nicotinamide-nucleotide adenylyltransferase [EC:2.7.7.1] (K00952)
* FAD synthetase [EC:2.7.7.2] (K00953)
* pantetheine-phosphate adenylyltransferase [EC:2.7.7.3] (K00954)
* bifunctional enzyme CysN/CysC [EC:2.7.7.4 2.7.1.25] (K00955)
* UTP--glucose-1-phosphate uridylyltransferase [EC:2.7.7.9] (K00963)
* UDPglucose--hexose-1-phosphate uridylyltransferase [EC:2.7.7.12] (K00965)
* mannose-1-phosphate guanylyltransferase [EC:2.7.7.13] (K00966)
* ethanolamine-phosphate cytidylyltransferase [EC:2.7.7.14] (K00967)
* choline-phosphate cytidylyltransferase [EC:2.7.7.15] (K00968)
* nicotinate-nucleotide adenylyltransferase [EC:2.7.7.18] (K00969)
* mannose-1-phosphate guanylyltransferase [EC:2.7.7.13] (K00971)
* UDP-N-acetylglucosamine/UDP-N-acetylgalactosamine diphosphorylase [EC:2.7.7.23 2.7.7.83] (K00972)
* glucose-1-phosphate thymidylyltransferase [EC:2.7.7.24] (K00973)
* glucose-1-phosphate adenylyltransferase [EC:2.7.7.27] (K00975)
* fucose-1-phosphate guanylyltransferase [EC:2.7.7.30] (K00976)
* glucose-1-phosphate cytidylyltransferase [EC:2.7.7.33] (K00978)
* glycerol-3-phosphate cytidylyltransferase [EC:2.7.7.39] (K00980)
* phosphatidate cytidylyltransferase [EC:2.7.7.41] (K00981)
* mRNA guanylyltransferase [EC:2.7.7.50] (K00987)
* sulfate adenylyltransferase (ADP) / ATP adenylyltransferase [EC:2.7.7.5 2.7.7.53] (K00988)
* 2-C-methyl-D-erythritol 4-phosphate cytidylyltransferase [EC:2.7.7.60] (K00991)
* N-acetyl-alpha-D-muramate 1-phosphate uridylyltransferase [EC:2.7.7.99] (K00992)
* ethanolaminephosphotransferase [EC:2.7.8.1] (K00993)
* diacylglycerol cholinephosphotransferase [EC:2.7.8.2] (K00994)
* CDP-diacylglycerol---glycerol-3-phosphate 3-phosphatidyltransferase [EC:2.7.8.5] (K00995)
* holo-[acyl-carrier protein] synthase [EC:2.7.8.7] (K00997)
* CDP-diacylglycerol---serine O-phosphatidyltransferase [EC:2.7.8.8] (K00998)
* CDP-diacylglycerol--inositol 3-phosphatidyltransferase [EC:2.7.8.11] (K00999)
* phospho-N-acetylmuramoyl-pentapeptide-transferase [EC:2.7.8.13] (K01000)
* UDP-N-acetylglucosamine--dolichyl-phosphate N-acetylglucosaminephosphotransferase [EC:2.7.8.15] (K01001)
* phosphatidylcholine synthase [EC:2.7.8.24] (K01004)
* pyruvate, orthophosphate dikinase [EC:2.7.9.1] (K01006)
* pyruvate, water dikinase [EC:2.7.9.2] (K01007)
* selenide, water dikinase [EC:2.7.9.3] (K01008)
* L-glutamine-phosphate cytidylyltransferase [EC:2.7.7.103] (K01009)
* polynucleotide 5'-triphosphatase [EC:3.6.1.74] (K01098)
* GTP diphosphokinase / guanosine-3',5'-bis(diphosphate) 3'-diphosphatase [EC:2.7.6.5 3.1.7.2] (K01139)
* adenosinetriphosphatase [EC:3.6.1.-] (K01509)
* apyrase [EC:3.6.1.5] (K01510)
* ectonucleoside triphosphate diphosphohydrolase 5/6 [EC:3.6.1.6] (K01511)
* ectonucleotide pyrophosphatase/phosphodiesterase family member 1/3 [EC:3.1.4.1 3.6.1.9] (K01513)
* exopolyphosphatase [EC:3.6.1.11] (K01514)
* ADP-ribose diphosphatase [EC:3.6.1.13 3.6.1.-] (K01515)
* manganese-dependent ADP-ribose/CDP-alcohol diphosphatase [EC:3.6.1.13 3.6.1.16 3.6.1.53] (K01517)
* bis(5'-nucleosidyl)-tetraphosphatase [EC:3.6.1.17] (K01518)
* XTP/dITP diphosphohydrolase [EC:3.6.1.66] (K01519)
* dUTP diphosphatase [EC:3.6.1.23] (K01520)
* CDP-diacylglycerol pyrophosphatase [EC:3.6.1.26] (K01521)
* bis(5'-adenosyl)-triphosphatase [EC:3.6.1.29] (K01522)
* phosphoribosyl-ATP pyrophosphohydrolase [EC:3.6.1.31] (K01523)
* exopolyphosphatase / guanosine-5'-triphosphate,3'-diphosphate pyrophosphatase [EC:3.6.1.11 3.6.1.40] (K01524)
* bis(5'-nucleosyl)-tetraphosphatase (symmetrical) [EC:3.6.1.41] (K01525)
* inosine/xanthosine triphosphatase [EC:3.6.1.73] (K01529)
* phosphoenolpyruvate carboxykinase (GTP) [EC:4.1.1.32] (K01596)
* phosphoenolpyruvate carboxykinase (ATP) [EC:4.1.1.49] (K01610)
* inositol-1,3,4-trisphosphate 5/6-kinase [EC:2.7.1.159] (K01765)
* 2-C-methyl-D-erythritol 2,4-cyclodiphosphate synthase [EC:4.6.1.12] (K01770)
* biotin---[acetyl-CoA-carboxylase] ligase / type III pantothenate kinase [EC:6.3.4.15 2.7.1.33] (K01947)
* carbamoyl-phosphate synthase (ammonia) [EC:6.3.4.16] (K01948)
* carbamoyl-phosphate synthase [EC:6.3.5.5] (K01954)
* carbamoyl-phosphate synthase large subunit [EC:6.3.5.5] (K01955)
* carbamoyl-phosphate synthase small subunit [EC:6.3.5.5] (K01956)
* pantetheine-phosphate adenylyltransferase [EC:2.7.7.3] (K02201)
* phosphoserine / homoserine phosphotransferase [EC:3.1.3.3 2.7.1.39] (K02203)
* homoserine kinase type II [EC:2.7.1.39] (K02204)
* adenosylcobinamide kinase / adenosylcobinamide-phosphate guanylyltransferase [EC:2.7.1.156 2.7.7.62] (K02231)
* adenosylcobinamide-GDP ribazoletransferase [EC:2.7.8.26] (K02233)
* phosphopantetheine adenylyltransferase / dephospho-CoA kinase [EC:2.7.7.3 2.7.1.24] (K02318)
* enterobactin synthetase component D / holo-[acyl-carrier protein] synthase [EC:6.3.2.14 2.7.8.7] (K02362)
* nitrogenase molybdenum-iron protein alpha chain [EC:1.18.6.1] (K02586)
* nitrogenase iron protein NifH (K02588)
* nitrogenase molybdenum-iron protein beta chain [EC:1.18.6.1] (K02591)
* phosphoinositide-3-kinase regulatory subunit alpha/beta/delta (K02649)
* UDP-GlcNAc:undecaprenyl-phosphate/decaprenyl-phosphate GlcNAc-1-phosphate transferase [EC:2.7.8.33 2.7.8.35] (K02851)
* UDP-2,3-diacylglucosamine hydrolase [EC:3.6.1.54] (K03269)
* D-beta-D-heptose 7-phosphate kinase / D-beta-D-heptose 1-phosphate adenosyltransferase [EC:2.7.1.167 2.7.7.70] (K03272)
* 5-dehydro-2-deoxygluconokinase [EC:2.7.1.92] (K03338)
* NAD+ diphosphatase [EC:3.6.1.22] (K03426)
* type III pantothenate kinase [EC:2.7.1.33] (K03525)
* molybdopterin adenylyltransferase [EC:2.7.7.75] (K03638)
* molybdenum cofactor guanylyltransferase [EC:2.7.7.77] (K03752)
* lipid A ethanolaminephosphotransferase [EC:2.7.8.43] (K03760)
* molybdopterin adenylyltransferase [EC:2.7.7.75] (K03831)
* bifunctional UDP-N-acetylglucosamine pyrophosphorylase / glucosamine-1-phosphate N-acetyltransferase [EC:2.7.7.23 2.3.1.157] (K04042)
* benzoyl-CoA reductase subunit C [EC:1.3.7.8] (K04112)
* benzoyl-CoA reductase subunit B [EC:1.3.7.8] (K04113)
* benzoyl-CoA reductase subunit A [EC:1.3.7.8] (K04114)
* benzoyl-CoA reductase subunit D [EC:1.3.7.8] (K04115)
* scyllo-inosamine 4-kinase [EC:2.7.1.65] (K04339)
* streptomycin 6-kinase [EC:2.7.1.72] (K04343)
* ceramide kinase [EC:2.7.1.138] (K04715)
* sphingosine kinase [EC:2.7.1.91] (K04718)
* nucleoside triphosphate diphosphatase [EC:3.6.1.9] (K04765)
* fucokinase [EC:2.7.1.52] (K05305)
* thiamine-triphosphatase [EC:3.6.1.28] (K05307)
* 2-phosphoglycerate kinase [EC:2.7.2.16] (K05715)
* ribose 1,5-bisphosphokinase [EC:2.7.4.23] (K05774)
* [amino group carrier protein]-L-2-aminoadipate/L-glutamate 6-kinase [EC:2.7.2.17 2.7.2.19] (K05828)
* deoxynucleoside kinase [EC:2.7.1.145] (K05961)
* 4'-phosphopantetheinyl transferase [EC:2.7.8.-] (K06133)
* undecaprenyl-diphosphatase [EC:3.6.1.27] (K06153)
* alpha-D-ribose 1-methylphosphonate 5-triphosphate diphosphatase [EC:3.6.1.63] (K06162)
* nicotinamide mononucleotide adenylyltransferase [EC:2.7.7.1 2.7.7.18] (K06210)
* HTH-type transcriptional regulator, transcriptional repressor of NAD biosynthesis genes [EC:2.7.7.1 2.7.1.22] (K06211)
* nucleoside triphosphate pyrophosphatase [EC:3.6.1.-] (K06287)
* tungstate transport system ATP-binding protein [EC:7.3.2.6] (K06857)
* pyridinium-3,5-biscarboxylic acid mononucleotide synthase [EC:2.5.1.143] (K06898)
* nucleoside-triphosphatase [EC:3.6.1.15] (K06928)
* ribosome biogenesis GTPase / thiamine phosphate phosphatase [EC:3.6.1.- 3.1.3.100] (K06949)
* isopentenyl phosphate kinase [EC:2.7.4.26] (K06981)
* pantoate kinase [EC:2.7.1.169] (K06982)
* diacylglycerol kinase (ATP) [EC:2.7.1.107] (K07029)
* D-glycero-alpha-D-manno-heptose-7-phosphate kinase [EC:2.7.1.168] (K07031)
* UTP pyrophosphatase [EC:3.6.1.-] (K07043)
* N-acetylmuramate 1-kinase [EC:2.7.1.221] (K07102)
* molybdenum cofactor cytidylyltransferase [EC:2.7.7.76] (K07141)
* 2-amino-4-hydroxy-6-hydroxymethyldihydropteridine diphosphokinase [EC:2.7.6.3] (K07142)
* 5-(aminomethyl)-3-furanmethanol phosphate kinase [EC:2.7.4.31] (K07144)
* thiamine kinase [EC:2.7.1.89] (K07251)
* dolichyldiphosphatase [EC:3.6.1.43] (K07252)
* 1L-myo-inositol 1-phosphate cytidylyltransferase [EC:2.7.7.74] (K07281)
* CDP-L-myo-inositol myo-inositolphosphotransferase [EC:2.7.8.34] (K07291)
* riboflavin kinase, archaea type [EC:2.7.1.161] (K07732)
* inositol-hexakisphosphate 5-kinase [EC:2.7.4.21] (K07756)
* GTP pyrophosphokinase [EC:2.7.6.5] (K07816)
* ADP-dependent glucokinase [EC:2.7.1.147] (K08074)
* dihydroneopterin triphosphate diphosphatase [EC:3.6.1.67] (K08310)
* putative (di)nucleoside polyphosphate hydrolase [EC:3.6.1.-] (K08311)
* ADP compounds hydrolase [EC:3.6.1.-] (K08312)
* (d)CTP diphosphatase [EC:3.6.1.65] (K08320)
* cardiolipin synthase (CMP-forming) [EC:2.7.8.41] (K08744)
* anhydro-N-acetylmuramic acid kinase [EC:2.7.1.170] (K09001)
* type II pantothenate kinase [EC:2.7.1.33] (K09680)
* GTP-dependent dephospho-CoA kinase [EC:2.7.1.237] (K09735)
* acylglycerol kinase [EC:2.7.1.94] (K09881)
* uridylate kinase [EC:2.7.4.22] (K09903)
* UDP-2,3-diacylglucosamine hydrolase [EC:3.6.1.54] (K09949)
* deoxyadenosine kinase [EC:2.7.1.76] (K10353)
* nicotinamide/nicotinate riboside kinase [EC:2.7.1.22 2.7.1.173] (K10524)
* inositol-pentakisphosphate 2-kinase [EC:2.7.1.158] (K10572)
* fructoselysine 6-kinase [EC:2.7.1.218] (K10710)
* O-phosphoseryl-tRNA(Sec) kinase [EC:2.7.1.164] (K10837)
* 3-deoxy-D-manno-octulosonic acid kinase [EC:2.7.1.166] (K11211)
* LPPG:FO 2-phospho-L-lactate transferase [EC:2.7.8.28] (K11212)
* sedoheptulokinase [EC:2.7.1.14] (K11214)
* autoinducer-2 kinase [EC:2.7.1.189] (K11216)
* dehydrogluconokinase [EC:2.7.1.13] (K11441)
* UDP-N-acetylglucosamine pyrophosphorylase [EC:2.7.7.23] (K11528)
* glycerate 2-kinase [EC:2.7.1.165] (K11529)
* carbamoyl-phosphate synthase / aspartate carbamoyltransferase / dihydroorotase [EC:6.3.5.5 2.1.3.2 3.5.2.3] (K11540)
* carbamoyl-phosphate synthase / aspartate carbamoyltransferase [EC:6.3.5.5 2.1.3.2] (K11541)
* riboflavin kinase / FMN adenylyltransferase [EC:2.7.1.26 2.7.7.2] (K11753)
* phosphoribosyl-AMP cyclohydrolase / phosphoribosyl-ATP pyrophosphohydrolase [EC:3.5.4.19 3.6.1.31] (K11755)
* phosphatase NudJ [EC:3.6.1.-] (K12152)
* soluble calcium-activated nucleotidase 1 [EC:3.6.1.6] (K12304)
* ectonucleoside triphosphate diphosphohydrolase 4 [EC:3.6.1.6] (K12305)
* pyruvate kinase isozymes R/L [EC:2.7.1.40] (K12406)
* glucokinase [EC:2.7.1.2] (K12407)
* bifunctional UDP-N-acetylglucosamine 2-epimerase / N-acetylmannosamine kinase [EC:3.2.1.183 2.7.1.60] (K12409)
* L-arabinokinase [EC:2.7.1.46] (K12446)
* UDP-sugar pyrophosphorylase [EC:2.7.7.64] (K12447)
* 2-C-methyl-D-erythritol 4-phosphate cytidylyltransferase / 2-C-methyl-D-erythritol 2,4-cyclodiphosphate synthase [EC:2.7.7.60 4.6.1.12] (K12506)
* bifunctional aspartokinase / homoserine dehydrogenase 1 [EC:2.7.2.4 1.1.1.3] (K12524)
* bifunctional aspartokinase / homoserine dehydrogenase 2 [EC:2.7.2.4 1.1.1.3] (K12525)
* bifunctional diaminopimelate decarboxylase / aspartate kinase [EC:4.1.1.20 2.7.2.4] (K12526)
* streptomycin 6-kinase [EC:2.7.1.72] (K12570)
* m7GpppX diphosphatase [EC:3.6.1.59] (K12584)
* mRNA-decapping enzyme subunit 2 [EC:3.6.1.62] (K12613)
* puromycin biosynthesis protein Pur7 [EC:3.-.-.-] (K12629)
* delta-1-pyrroline-5-carboxylate synthetase [EC:2.7.2.11 1.2.1.41] (K12657)
* N-acetyl-gamma-glutamyl-phosphate reductase / acetylglutamate kinase [EC:1.2.1.38 2.7.2.8] (K12659)
* phosphonoformate cytidylyltransferase [EC:2.7.7.93] (K12908)
* inositol-hexakisphosphate/diphosphoinositol-pentakisphosphate 1-kinase [EC:2.7.4.24] (K13024)
* N-acetylhexosamine 1-kinase [EC:2.7.1.162] (K13059)
* phosphomevalonate kinase [EC:2.7.4.2] (K13273)
* bifunctional NMN adenylyltransferase/nudix hydrolase [EC:2.7.7.1 3.6.1.-] (K13522)
* choline/ethanolamine phosphotransferase [EC:2.7.8.1 2.7.8.2] (K13644)
* undecaprenyl-phosphate glucose phosphotransferase [EC:2.7.8.31] (K13656)
* phosphatidylinositol 4-kinase type 2 [EC:2.7.1.67] (K13711)
* phosphatidylinositol-4-phosphate 5-kinase-like protein 1 [EC:2.7.1.68] (K13712)
* pantoate ligase / CMP/dCMP kinase [EC:6.3.2.1 2.7.4.25] (K13799)
* UMP-CMP kinase [EC:2.7.4.14] (K13800)
* UMP-CMP kinase 2, mitochondrial [EC:2.7.4.14] (K13809)
* 3'-phosphoadenosine 5'-phosphosulfate synthase [EC:2.7.7.4 2.7.1.25] (K13811)
* molybdopterin-guanine dinucleotide biosynthesis protein [EC:2.7.7.77] (K13818)
* shikimate kinase / 3-dehydroquinate synthase [EC:2.7.1.71 4.2.3.4] (K13829)
* pentafunctional AROM polypeptide [EC:4.2.3.4 4.2.1.10 1.1.1.25 2.7.1.71 2.5.1.19] (K13830)
* mRNA-capping enzyme [EC:2.7.7.50 3.6.1.74] (K13917)
* dihydroneopterin aldolase / 2-amino-4-hydroxy-6-hydroxymethyldihydropteridine diphosphokinase / dihydropteroate synthase [EC:4.1.2.25 2.7.6.3 2.5.1.15] (K13939)
* dihydroneopterin aldolase / 2-amino-4-hydroxy-6-hydroxymethyldihydropteridine diphosphokinase [EC:4.1.2.25 2.7.6.3] (K13940)
* 2-amino-4-hydroxy-6-hydroxymethyldihydropteridine diphosphokinase / dihydropteroate synthase [EC:2.7.6.3 2.5.1.15] (K13941)
* N-acetylmannosamine-6-phosphate 2-epimerase / N-acetylmannosamine kinase [EC:5.1.3.9 2.7.1.60] (K13967)
* ADP-ribose diphosphatase / 8-oxo-dGDP phosphatase / ADP-D-ribose pyrophosphorylase [EC:3.6.1.13 3.6.1.58 2.7.7.96] (K13987)
* ADP-ribose diphosphatase [EC:3.6.1.13] (K13988)
* phosphoribosyl-ATP pyrophosphohydrolase / phosphoribosyl-AMP cyclohydrolase / histidinol dehydrogenase [EC:3.6.1.31 3.5.4.19 1.1.1.23] (K14152)
* hydroxymethylpyrimidine kinase / phosphomethylpyrimidine kinase / thiamine-phosphate diphosphorylase [EC:2.7.1.49 2.7.4.7 2.5.1.3] (K14153)
* thiamine-phosphate diphosphorylase / hydroxyethylthiazole kinase [EC:2.5.1.3 2.7.1.50] (K14154)
* choline/ethanolamine kinase [EC:2.7.1.32 2.7.1.82] (K14156)
* GDP-L-galactose phosphorylase [EC:2.7.7.69] (K14190)
* apyrase [EC:3.6.1.5] (K14641)
* Golgi apyrase [EC:3.6.1.5] (K14642)
* FAD synthetase [EC:2.7.7.2] (K14656)
* 2-phospho-L-lactate/phosphoenolpyruvate guanylyltransferase [EC:2.7.7.68 2.7.7.105] (K14941)
* gephyrin [EC:2.10.1.1 2.7.7.75] (K15376)
* molybdate/tungstate transport system ATP-binding protein [EC:7.3.2.5 7.3.2.6] (K15497)
* deoxyguanosine kinase [EC:2.7.1.113] (K15518)
* deoxyadenosine/deoxycytidine kinase [EC:2.7.1.76 2.7.1.74] (K15519)
* D-glycero-alpha-D-manno-heptose 1-phosphate guanylyltransferase [EC:2.7.7.71] (K15669)
* juvenile hormone diol kinase (K15825)
* farnesol kinase [EC:2.7.1.216] (K15892)
* undecaprenyl phosphate N,N'-diacetylbacillosamine 1-phosphate transferase [EC:2.7.8.36] (K15915)
* D-glycerate 3-kinase [EC:2.7.1.31] (K15918)
* mannose-1-phosphate guanylyltransferase / mannose-6-phosphate isomerase [EC:2.7.7.13 5.3.1.8] (K16011)
* kanosamine 6-kinase [EC:2.7.1.179] (K16018)
* maltokinase [EC:2.7.1.175] (K16146)
* glucuronokinase [EC:2.7.1.43] (K16190)
* pseudouridine kinase [EC:2.7.1.83] (K16328)
* pseudouridylate synthase / pseudouridine kinase [EC:4.2.1.70 2.7.1.83] (K16330)
* diacylglycerol kinase (CTP) [EC:2.7.1.174] (K16368)
* 6-phosphofructokinase 2 [EC:2.7.1.11] (K16370)
* L-threonine kinase [EC:2.7.1.177] (K16651)
* U8 snoRNA-decapping enzyme [EC:3.6.1.62 3.6.1.64] (K16855)
* mannose-1-phosphate guanylyltransferase / phosphomannomutase [EC:2.7.7.13 5.4.2.8] (K16881)
* dCTP diphosphatase [EC:3.6.1.12] (K16904)
* CDP-diacylglycerol---serine O-phosphatidyltransferase [EC:2.7.8.8] (K17103)
* peroxisomal coenzyme A diphosphatase NUDT7 [EC:3.6.1.77] (K17879)
* archaetidylinositol phosphate synthase [EC:2.7.8.39] (K17884)
* aminoglycoside 2''-phosphotransferase [EC:2.7.1.190] (K17910)
* 2-dehydro-3-deoxyglucono/galactono-kinase [EC:2.7.1.178] (K18126)
* hydroxylysine kinase [EC:2.7.1.81] (K18201)
* ectonucleotide pyrophosphatase/phosphodiesterase family member 4 [EC:3.6.1.29] (K18424)
* diadenosine hexaphosphate hydrolase (ATP-forming) [EC:3.6.1.61] (K18445)
* ADP-sugar diphosphatase [EC:3.6.1.21] (K18447)
* ADP-ribose/FAD diphosphatase [EC:3.6.1.13 3.6.1.18] (K18453)
* sulfofructose kinase [EC:2.7.1.184] (K18478)
* adenylate kinase [EC:2.7.4.3] (K18532)
* adenylate/nucleoside-diphosphate kinase [EC:2.7.4.3 2.7.4.6] (K18533)
* coenzyme A diphosphatase [EC:3.6.1.77] (K18568)
* N-acetylgalactosamine kinase [EC:2.7.1.157] (K18674)
* glucosamine kinase [EC:2.7.1.8] (K18676)
* galacturonokinase [EC:2.7.1.44] (K18677)
* phytol kinase [EC:2.7.1.182] (K18678)
* mevalonate-3-kinase [EC:2.7.1.185] (K18689)
* mevalonate-3-phosphate-5-kinase [EC:2.7.1.186] (K18690)
* O-antigen chain-terminating bifunctional methyltransferase/kinase [EC:2.1.1.- 2.1.1.294 2.7.1.181] (K18827)
* undecaprenyl-diphosphatase [EC:3.6.1.27] (K19302)
* protein arginine kinase [EC:2.7.14.1] (K19405)
* 1D-myo-inositol 3-kinase [EC:2.7.1.64] (K19517)
* CDP-2,3-bis-(O-geranylgeranyl)-sn-glycerol synthase [EC:2.7.7.67] (K19664)
* archaetidylserine synthase [EC:2.7.8.38] (K19665)
* propionate kinase [EC:2.7.2.15] (K19697)
* ATP adenylyltransferase [EC:2.7.7.53] (K19710)
* adenosylcobinamide-phosphate guanylyltransferase [EC:2.7.7.62] (K19712)
* nicotinamide-nucleotide adenylyltransferase [EC:2.7.7.1] (K19785)
* inositol-pentakisphosphate 2-kinase [EC:2.7.1.158] (K19786)
* Straboviridae T-even-induced deoxynucleotide kinase [EC:2.7.4.12] (K19797)
* phosphatidylinositol 4-kinase B [EC:2.7.1.67] (K19801)
* Kdo2-lipid A phosphotransferase [EC:2.7.4.29] (K19803)
* bifunctional aminoglycoside 6'-N-acetyltransferase / aminoglycoside 2''-phosphotransferase [EC:2.3.1.82 2.7.1.190] (K19883)
* dihydroneopterin triphosphate pyrophosphohydrolase [EC:3.6.1.67] (K19965)
* acarbose 7IV-phosphotransferase [EC:2.7.1.187] (K19978)
* 2-epi-5-epi-valiolone 7-kinase [EC:2.7.1.188] (K19979)
* valienol-1-phosphate guanylyltransferase [EC:2.7.7.91] (K20427)
* riboflavin kinase / FMN hydrolase [EC:2.7.1.26 3.1.3.102] (K20884)
* geranyl diphosphate phosphohydrolase [EC:3.6.1.68] (K20986)
* D-ribitol-5-phosphate cytidylyltransferase [EC:2.7.7.40] (K21030)
* D-ribitol-5-phosphate cytidylyltransferase [EC:2.7.7.40] (K21031)
* cytidine kinase [EC:2.7.1.213] (K21057)
* ATP-dependent phosphofructokinase / diphosphate-dependent phosphofructokinase [EC:2.7.1.11 2.7.1.90] (K21071)
* NDP-mannose synthase (K21210)
* hydroxymethylpyrimidine kinase / phosphomethylpyrimidine kinase / thiamine-phosphate diphosphorylase [EC:2.7.1.49 2.7.4.7 2.5.1.3] (K21219)
* phosphatidylinositol-4,5-bisphosphate 3-kinase catalytic subunit gamma [EC:2.7.1.153] (K21289)
* D-glycero-beta-D-manno-heptose-7-phosphate kinase [EC:2.7.1.167] (K21344)
* D-glycero-beta-D-manno-heptose 1-phosphate adenylyltransferase [EC:2.7.7.70] (K21345)
* tagatose kinase [EC:2.7.1.101] (K21621)
* ribitol-5-phosphate 2-dehydrogenase (NADP+) / D-ribitol-5-phosphate cytidylyltransferase [EC:1.1.1.405 2.7.7.40] (K21681)
* nucleoside kinase [EC:2.7.1.73 2.7.1.213 2.7.1.-] (K22026)
* D-threonate/D-erythronate kinase [EC:2.7.1.219 2.7.1.220] (K22129)
* glutamine kinase [EC:2.7.3.13] (K22424)
* 4-hydroxytryptamine kinase [EC:2.7.1.222] (K22435)
* bifunctional N-acetylglutamate synthase/kinase [EC:2.3.1.1 2.7.2.8] (K22478)
* rifampicin phosphotransferase [EC:2.7.9.6] (K22579)
* UTP---glucose-1-phosphate uridylyltransferase [EC:2.7.7.9] (K22920)
* D-ribulokinase [EC:2.7.1.47] (K22935)
* FAD synthetase [EC:2.7.7.2] (K22949)
* UDP-N-acetylglucosamine diphosphorylase / glucose-1-phosphate thymidylyltransferase / UDP-N-acetylgalactosamine diphosphorylase / glucosamine-1-phosphate N-acetyltransferase / galactosamine-1-phosphate N-acetyltransferase [EC:2.7.7.23 2.7.7.24 2.7.7.83 2.3.1.157 2.3.1.276] (K23144)
* aminoimidazole riboside kinase [EC:2.7.1.223] (K23147)
* cytidine diphosphoramidate kinase [EC:2.7.1.224] (K23148)
* 1L-myo-inositol 1-phosphate cytidylyltransferase / CDP-L-myo-inositol myo-inositolphosphotransferase [EC:2.7.7.74 2.7.8.34] (K23992)
* phosphoenolpyruvate phosphomutase / 2-hydroxyethylphosphonate cytidylyltransferase [EC:5.4.2.9 2.7.7.104] (K23999)
* HPP-CMP hydrolase [EC:3.6.1.-] (K24000)
* 6-phosphofructokinase [EC:2.7.1.11] (K24182)
* ribulokinase [EC:2.7.1.16] (K24707)
* glucokinase [EC:2.7.1.2] (K25026)
* gluconokinase [EC:2.7.1.12] (K25031)
* fucokinase / fucose-1-phosphate guanylyltransferase [EC:2.7.1.52 2.7.7.30] (K25314)
* arabinokinase / fucokinase / arabinose-1-phosphate guanylyltransferase / fucose-1-phosphate guanylyltransferase [EC:2.7.1.- 2.7.7.- 2.7.1.52 2.7.7.30] (K25315)
* lombricine kinase [EC:2.7.3.5] (K25364)
* putative bifunctional nucleoside triphosphate pyrophosphatase / methyltransferase [EC:3.6.1.- 2.1.1.-] (K25435)
* Cyanophage dATP/dGTP diphosphohydrolase [EC:3.6.1.-] (K25500)
* prenyl-diphosphate phosphatase [EC:3.6.1.76] (K25520)
* (2-aminoethyl)phosphonate cytidylyltransferase [EC:2.7.7.107] (K25574)
* deoxyguanosine kinase [EC:2.7.1.113] (K25641)
* choline kinase [EC:2.7.1.32] (K25657)
* choline-phosphate cytidylyltransferase [EC:2.7.7.15] (K25658)
* phenol phosphorylase subunit alpha [EC:2.7.1.238] (K25936)
* phenol phosphorylase subunit beta [EC:2.7.1.238] (K25937)
* phenol phosphorylase subunit delta gamma [EC:2.7.1.238] (K25938)
* ceramide phosphoethanolamine synthase [EC:2.7.8.48] (K26283)
* bis(5'-nucleosidyl)-tetraphosphatase [EC:3.6.1.17] (K26955)
* ADP-ribose/NAD+ diphosphatase [EC:3.6.1.13 3.6.1.22] (K26956)
* creatine kinase M-type [EC:2.7.3.2] (K27382)
* ketohexokinase [EC:2.7.1.3] (K27475)
* N-acetylglucosamine kinase [EC:2.7.1.59] (K28207)
* N-acetylmuramate/N-acetylglucosamine kinase [EC:2.7.1.- 2.7.1.59] (K28208)
* phosphoribulokinase [EC:2.7.1.19] (K28462)
* UTP---glucose-1-phosphate uridylyltransferase [EC:2.7.7.9] (K28660)
* deoxyribokinase [EC:2.7.1.229] (K28747)
* glycerone kinase [EC:2.7.1.29] (K28825)
* 2-dehydro-3-deoxyglucono/galactono-kinase [EC:2.7.1.178 2.7.1.58] (K28886)
* bis(5'-nucleosyl)-tetraphosphatase (symmetrical) [EC:3.6.1.41] (K28933)
